MNXR183494: reaction in the MetaNetX namespace

Reaction: nicotinamide + ADP-5-ethyl-4-methylthiazole-2-carboxylate + 3 H2O = glycine + Sulfur donor + NAD(+)
Not balanced or not checked.
Compounds:
- nicotinamide (MNXM216; chebi:17154), C6H6N2O, charge 0, SMILES NC(=O)C1=CC=CN=C1
- ADP-5-ethyl-4-methylthiazole-2-carboxylate (MNXM722955; chebi:139151), C17H19N6O12P2S, charge -3, SMILES CC1=C(CCOP(=O)([O-])OP(=O)([O-])OC[C@H]2O[C@@H](N3C=NC4=C3N=CN=C4N)[C@H](O)[C@@H]2O)SC(C(=O)[O-])=N1
- H2O (WATER; mnx:WATER), H2O, charge 0, SMILES [H]O[H]
- glycine (MNXM29; chebi:57305), C2H5NO2, charge 0, SMILES [NH3+]CC(=O)[O-]
- Sulfur donor (MNXM4111; chebi:80867)
- NAD(+) (MNXM8; chebi:57540), C21H26N7O14P2, charge -1, SMILES NC(=O)C1=CC=C[N+]([C@@H]2O[C@H](COP(=O)([O-])OP(=O)([O-])OC[C@H]3O[C@@H](N4C=NC5=C4N=CN=C5N)[C@H](O)[C@@H]3O)[C@@H](O)[C@H]2O)=C1

The same reaction in each source database:
- ModelSEED rxn40427: NAD + Glycine + S-donor = 3 H2O + Nicotinamide + 2-carboxylate-4-methyl-5-beta-(ethyl adenosine 5-diphosphate) thiazole
